Therapies for systemic and local complement inhibition
Emerging roles for complement in lung transplantation. Hrishikesh S. Kulkarni, et al. J Clin Invest. 2025 Oct 1;135(19). PMC12483610, F3

(Left) Currently available FDA-approved complement therapeutics function via systemic inhibition of complement activation. These include inhibitors of the initiation stage (C1 esterase inhibitors [such as berinert, cinryze, haegarda, or ruconest]) or those targeting C1s (such as sutimlimab), central component C3 (pegceptacoplan), the amplification loop (iptacopan, targeting factor B; danicopan, targeting factor D), or at terminal effector pathways (eculizumab, ravulizumab, or zilucoplan, targeting C5) and C5a signaling (avacopan) (Table 3). (Right) However, given that activation of complement is a local event, there is potential to inhibit complement at the level of the graft to modulate it locally without affecting host systemic complement functions. To date, these approaches have been explored only in experimental transplantation and/or cell culture models. APT070 (mirococept), is a membrane-localizing C3 convertase inhibitor that has been explored in kidney transplantation (120). Due to its unique membrane-interacting synthetic peptide, which mediates binding to phospholipids on the cell surface, it can be perfused into the donor graft to precoat the endothelium prior to transplantation. Recombinant protein (134, 137) and natural antibody single-chain fragment (53) targeting moieties have been used to target complement inhibitors to the graft via binding to complement opsonins or exposure of damage-associated molecular patterns and/or neoantigens that are exposed by ischemia/reperfusion in the graft, respectively. Given the unique structure of the lung, direct targeting of complement can also be achieved by nebulization. Preclinical studies directly nebulizing C3aR antagonist to the donor lung have shown efficacy in reducing IRI and rejection onset (63). While not specifically tested in lung transplantation, epithelial intracellular factor B inhibition (28) and C5aR1 antagonism (33) have shown promise in reducing lung epithelial injury

Candidate Homo sapiens genes, from OCR of the figure and alias matching: C1S, C3, C5, C5AR1, C1QA, C1QB, C1QC, C1R, ERVK-2, C3AR1, ERVK-3, ERVK-13
